Candidate Homo sapiens genes, from OCR of the figure and alias matching: NPTX2, NRP2, PIK3CA, PIK3CB, PIK3CD, PIK3CG, PIK3R3, PIK3R4, PIK3R5, PIK3R6, PIK3R1, PIK3R2, AKT1, AKT2, AKT3

Caption: (A) Miltefosine disrupts Leishmania parasites through multiple mechanisms. It interferes with lipid metabolism by integrating into parasite membranes, disrupts calcium ion homeostasis, and inhibits mitochondrial cytochrome C oxidase, collectively leading to parasite death. (B) In host cells, miltefosine modulates the immune response by affecting the PI3K/Akt signaling pathway, inducing apoptosis in infected cells, which further enhances its antiparasitic efficacy. Created with Biorender.com
Paper: Progress in antileishmanial drugs: Mechanisms, challenges, and prospects. Haoran Zhang, et al. PLoS Negl Trop Dis. 2025 Jan;19(1). PMC11698350, F3
Pathway figure: Anti-leishmanial action by miltefosine
